Lipid IV(A) biosynthesis in Pseudomonas putida (strain ATCC 47054 / DSM 6125 / CFBP 8728 / NCIMB 11950 / KT2440)

Class: Glycolipid biosynthesis

Sub-pathway: lipid IV(A) from (3R)-3-hydroxytetradecanoyl-[acyl-carrier-protein] and UDP-N-acetyl-alpha-D-glucosamine
Step 1 of 6: Acyl-[acyl-carrier-protein]--UDP-N-acetylglucosamine O-acyltransferase, gene lpxA (PP_1603), UniProt Q88MG8, EC 2.3.1.129
  a (3R)-hydroxyacyl-[ACP] + UDP-N-acetyl-alpha-D-glucosamine = a UDP-3-O-[(3R)-3-hydroxyacyl]-N-acetyl-alpha-D-glucosamine + holo-[ACP] [RHEA:67812]
  Location: Cytoplasm
  Function: Involved in the biosynthesis of lipid A, a phosphorylated glycolipid that anchors the lipopolysaccharide to the outer membrane of the cell.
  Evidence for the pathway: by sequence model
Step 2 of 6: UDP-3-O-acyl-N-acetylglucosamine deacetylase, gene lpxC (PP_1343), UniProt Q88N71, EC 3.5.1.108
  a UDP-3-O-[(3R)-3-hydroxyacyl]-N-acetyl-alpha-D-glucosamine + H2O = a UDP-3-O-[(3R)-3-hydroxyacyl]-alpha-D-glucosamine + acetate [RHEA:67816]
  Cofactors: Zn(2+)
  Evidence for the pathway: by sequence model
Step 4 of 6: UDP-2,3-diacylglucosamine hydrolase, gene lpxH (PP_2902), UniProt Q88IU7, EC 3.6.1.54
  UDP-2-N,3-O-bis[(3R)-3-hydroxytetradecanoyl]-alpha-D-glucosamine + H2O = 2-N,3-O-bis[(3R)-3-hydroxytetradecanoyl]-alpha-D-glucosaminyl 1-phosphate + UMP + 2 H(+) [RHEA:25213]
  Cofactors: Mn(2+)
  Location: Cell inner membrane; Peripheral membrane protein; Cytoplasmic side
  Evidence for the pathway: by sequence model
Step 6 of 6: Tetraacyldisaccharide 4'-kinase, gene lpxK (PP_1900), UniProt Q88LM9, EC 2.7.1.130
  a lipid A disaccharide + ATP = a lipid IVA + ADP + H(+) [RHEA:67840]
  Function: Transfers the gamma-phosphate of ATP to the 4'-position of a tetraacyldisaccharide 1-phosphate intermediate (termed DS-1-P) to form tetraacyldisaccharide 1,4'-bis-phosphate (lipid IVA).
  Evidence for the pathway: by sequence model
